Nucleoli;Nucleoli fibrillar center;Nucleoplasm
Organism: Homo sapiens
Source: HPA subcellular, main location

Members (3):
- C2orf81, NUSAP1, STAG2